# ISOC2
Organism: Homo sapiens
Identifier: Q96AB3
Protein name: Isochorismatase domain-containing protein 2

Regulation collected from pathway and interaction resources:
- PDK2 ([Pyruvate dehydrogenase (acetyl-transferring)] kinase isozyme 2, mitochondrial) acts on ISOC2 [HPRD, PhosphoPoint, SPIKE; PMID 16169070]

Intercellular roles and location: intracellular